A drug

## Properties
  Formula: C15H24N2O4S. HCl
  Exact mass: 364.1224
  Mol weight: 364.89

## Efficacy
  Antidyskinetic, Neuroleptic, Dopamine D2 receptor antagonist

## Targets
  DRD2

## Pathways of the targets
  Neuroactive ligand-receptor interaction (hsa04080)
  Dopaminergic synapse (hsa04728)

## Class
  Neuropsychiatric agent
  DG01478  Dopamine antagonist
  DG01474  Dopamine D2-receptor antagonist
  DG03200  Antipsychotic agent
  DG01941  Benzamide antipsychotic

This drug is Tiapride hydrochloride (JP18).
KEGG drug D01522
Also called: Gramalil (TN)

## Classification
  Anatomical Therapeutic Chemical (ATC) classification > N NERVOUS SYSTEM > N05 PSYCHOLEPTICS > N05A ANTIPSYCHOTICS > N05AL Benzamides > N05AL03 Tiapride
  Therapeutic category of drugs in Japan > 1  Agents affecting nervous system and sensory organs > 11  Agents affecting central nervous system > 117  Psychotropics > 1179  Others
  Drug groups > Neuropsychiatric agent > DG01478  Dopamine antagonist > DG01474  Dopamine D2-receptor antagonist > DG00901  Tiapride
  Drug groups > Neuropsychiatric agent > DG03200  Antipsychotic agent > DG01941  Benzamide antipsychotic > DG00901  Tiapride
  Target-based classification of drugs > G Protein-coupled receptors > Rhodopsin family > Dopamine > DRD2
  Drugs listed in the Japanese Pharmacopoeia > Chemicals

## Comment
  Benzamide derivative
  Therapeutic category: 1179
  ATC code: N05AL03
  Chemical structure group: DG00901
  Product (DG00901): D01522<JP>

## Cross-references
  CAS: 51012-33-0
  PubChem: 7848585
  LigandBox: D01522
  NIKKAJI: J268.933B
